Type: complex
Organism: Homo sapiens

Targets:
[this complex] up-regulates the quantity of iron-sulfur cluster (small molecule) by chemical modification. PMID 23585563

Regulator: CIAO2B cytosolic iron-sulfur protein assembly complex
Identifier: SIGNOR-C630
Members: CIAO2B, CIAO3, CIAO1, MMS19